Organism: Saccharomyces cerevisiae S288C
EC: 3.5.4.16

Function
GTP cyclohydrolase 1 is the first enzyme in the biosynthetic pathway leading to folic acid.

Reactions catalysed
Guanosine triphosphate + Water => Formic acid + Hydrogen Ion + Dihydroneopterin triphosphate

Enzyme or complex: GTP-cyclohydrolase I (FOL2, UniProt P51601)